GSRCC has strong plasticity
Immune, molecular and genetic profiles of gastric signet ring cell carcinoma: Recent progress and future challenges. Qian Wang, et al. Int J Cancer. 2026 Mar 27;159(1). PMC13139998, F2

GSRCC has strong plasticity. Genetically, GSRCC and DGC are clonally identical, with their morphology influenced by Wnt signaling. Fibroblasts can activate the Wnt pathway by secreting type I collagen and R‐spondin. Moreover, DGC cells can autonomously activate the Wnt signaling pathway by upregulating the expression of Wnt ligands and secreted frizzled‐related protein 2 (SFRP2), thus enhancing ligand‐induced Wnt signaling. In conclusion, DGC‐derived ligand expression and extracellular matrix remodeling jointly maintain Wnt signaling and promote the histological transformation of GSRCC to DGC, indicating the high plasticity of GSRCC cells. DGC, diffuse gastric cancer; GSRCC, gastric signet ring cell carcinoma

Possible Homo sapiens genes, matched automatically to the figure's text: GC
